Organism: Pseudomonas aeruginosa PAO1
Location: Cytoplasmic Membrane
Specific function: protein-glutamine gamma-glutamyltransferase activity, protein-glutamine gamma-glutamyltransferase activity

## Gene Ontology
Function: protein-glutamine gamma-glutamyltransferase activity; protein-glutamine gamma-glutamyltransferase activity

Protein: transglutaminase protein A, TgpA (tgpA, PA2873)